Morphine (part 1 of 2)
Rattus norvegicus, Comparative Toxicogenomics Database, MeSH D009020

Morphine results in increased expression of protein:
- Apoa1, Apoe, Art3, Bag3, Cd9, Cryab, Ddah2, Eml2, Enpp3, F2, Fblim1, Fh, Hspb1, Hspe1, Krt33a, Mapk14, Mavs, Ndufv2, Pdcd5, Pdhb, Perm1, Plcd1, Ppia, Psma5, Sdha, Smpx, Vim (PMID 23056601)
- Calca, Nos1, Prkcg (PMID 20568289)
- Arl6ip5, Oprd1 (PMID 21600884)
- Bax, Casp3 (PMID 12196588)
- Fos, Nfkbia (PMID 22258905)
- Il1b, Il6 (PMID 12427855)
- Adora1 (PMID 26478469)
- Aqp3 (PMID 25766885)
- Fosb (PMID 15899480)
- Gnas (PMID 17893922)
- Grin1 (PMID 20950603)
- Grin2b (PMID 22713680)
- Hcrtr1 (PMID 32319158)
- Hdac5 (PMID 35461814)
- Hspa1a (PMID 15497504)
- Tac1 (PMID 11976266)
- Tacr1 (PMID 15964684)
- Th (PMID 15541421)
- Tlr4 (PMID 20178837)
- Tnf (PMID 21081778)
- Trpv1 (PMID 18774343)

Morphine results in decreased expression of protein:
- Acat1, Akr1b1, Alb, Anxa6, Atic, Cmbl, Cnbp, Coq9, Cstb, Dcxr, Dpysl2, Dpysl3, Ech1, Ehd1, Fhl2, Gapdh, Gfm1, Hp, Hsp90b1, Idh3b, Krt1, Krt10, Krt2, Krt42, Krt5, Krt8, Marcks, Oxct1, Pdk1, Pdk2, Psmd2, Septin7, Serping1, Slc25a46, Suclg1, Tkt, Ttr, Ywhae (PMID 23056601)
- Dlg4, Nos1 (PMID 16598705)
- Gria1, Gria2 (PMID 23711322)
- Tacr1, Tacr2 (PMID 19428329)
- Bcl2 (PMID 12196588)
- Lhb (PMID 7022252)
- Th (PMID 26386147)

Morphine results in increased expression of mRNA:
- Casp9, Dlg4, Drd4, Fgfr1, Gabra1, Gabrd, Gnai2, Gng2, Gria1, Grin2c, Grk5, Grm1, Mapt, Naip6, Nefh, Nfkb1, Snca, Stx12, Stx5 (PMID 15183518)
- Hsp90ab1, Hspa1a, Hspa8, Hspb1 (PMID 15497504)
- Egr4, Fosb, Srf (PMID 22454534)
- Il1b, Il6, Tnf (PMID 12427855)
- Adora1 (PMID 26478469)
- Aqp3 (PMID 25766885)
- Bax (PMID 18976035)
- Calca (PMID 16935424)
- Cnr1 (PMID 9351646)
- Ctsb (PMID 9429908)
- Fos (PMID 12821175)
- Gad1 (PMID 15673448)
- Gnas (PMID 17893922)
- Hcrtr1 (PMID 32319158)
- Nrcam (PMID 16123759)
- Oprk1 (PMID 22661197)
- Ptgs1 (PMID 18706994)
- Rgs4 (PMID 12270694)

Morphine results in decreased expression of mRNA:
- Bax, Bcl2l1, Casp1, Creb1, Dlg4, Drd2, Gabra1, Gnai2, Gria1, Gria3, Gria4, Map2, Ptgs1 (PMID 15183518)
- Bdnf, Nr4a2 (PMID 25643298)
- Bcl2 (PMID 18976035)
- Pdyn (PMID 17401159)
- Rgs4 (PMID 12270694)
- Slc23a2 (PMID 19418264)

Morphine results in increased secretion of protein:
- Ccl2, Ccl3, Cx3cl1, Cxcl1, Il1b, Tnf (PMID 20178837)
- Gh1, Prl (PMID 7201058)

Morphine affects the expression of mRNA:
- Adcy6, Adcy8 (PMID 15829634)
- Per1, Per2 (PMID 19383088)
- Fos (PMID 10521585)

Morphine results in increased phosphorylation of protein:
- Mapk1, Mapk3, Ppp1r1b (PMID 21600884)
- Rela (PMID 22258905)

Morphine results in increased activity of protein:
- Casp3 (PMID 20711699)
- Hmox2 (PMID 12812915)
- Mme (PMID 10070497)

Morphine results in decreased phosphorylation of protein:
- Gria1, Grin1 (PMID 15287884)
- Creb1 (PMID 14750654)

Morphine deficiency results in increased phosphorylation of protein:
- Mapk1, Mapk3, Th (PMID 24398105)

Morphine binds to protein:
- Oprd1, Oprk1 (PMID 35477798)
- Oprm1 (PMID 7562497)

Morphine results in decreased expression of protein alternative form:
- Icam1, Sell (PMID 10070497)

Morphine results in decreased expression of mRNA alternative form:
- Bdnf (PMID 25643298)

Morphine results in increased cleavage of protein:
- Casp3 (PMID 32129083)

Morphine results in decreased secretion of protein:
- Cycs (PMID 15345483)

Morphine affects the secretion of protein modified form:
- Fga (PMID 24855564)

Morphine results in increased expression of protein alternative form:
- Fosb (PMID 18293355)

Morphine results in increased expression of protein modified form:
- Fosb (PMID 23185589)

Morphine results in decreased activity of protein:
- Hmox2 (PMID 12812915)

Morphine results in decreased expression of protein modified form:
- Ncam1 (PMID 15673448)

Morphine results in increased degradation of protein:
- Nfkbia (PMID 22258905)

Morphine results in increased expression of mRNA alternative form:
- Nrcam (PMID 16123759)

Morphine deficiency results in increased secretion of protein modified form:
- Pomc (PMID 24398105)

Morphine affects the expression of protein modified form:
- Ppp1r1b (PMID 15287884)

Morphine affects the susceptibility to protein:
- Tlr4 (PMID 20178837)

Morphine results in increased expression of:
- Trpv1 (PMID 20719804)

Interactions in context:
- [Morphine co-treated with Naloxone] results in increased expression of ABCB1A mRNA (PMID 26554626)
- [Morphine co-treated with Naloxone] results in increased expression of ABCG2 mRNA (PMID 26554626)
- Morphine deficiency affects the reaction [Morphine results in decreased expression of ACAT1 protein] (PMID 23056601)
- [lead acetate co-treated with Morphine] results in increased expression of ADORA1 mRNA (PMID 26478469)
- [lead acetate co-treated with Morphine] results in increased expression of ADORA1 protein (PMID 26478469)
- [lead acetate co-treated with Morphine] results in increased expression of AIF1 mRNA (PMID 26478469)
- Morphine deficiency inhibits the reaction [Morphine results in decreased expression of ALB protein] (PMID 23056601)
- Morphine deficiency affects the reaction [Morphine results in increased expression of APOE protein] (PMID 23056601)
- ARL6IP5 mutant form inhibits the reaction [Morphine results in increased expression of OPRD1 protein] (PMID 21600884)
- ARL6IP5 mutant form inhibits the reaction [Morphine results in increased phosphorylation of MAPK1 protein] (PMID 21600884)
- ARL6IP5 mutant form inhibits the reaction [Morphine results in increased phosphorylation of MAPK3 protein] (PMID 21600884)
- ARL6IP5 mutant form inhibits the reaction [Morphine results in increased phosphorylation of PPP1R1B protein] (PMID 21600884)
- benzyloxycarbonylleucyl-leucyl-leucine aldehyde inhibits the reaction [ARL6IP5 mutant form inhibits the reaction [Morphine results in increased expression of OPRD1 protein]] (PMID 21600884)
- Morphine promotes the reaction [ARL6IP5 protein binds to OPRD1 protein] (PMID 21600884)
- [Morphine binds to and results in increased activity of OPRM1 protein] which results in increased activity of ARRB2 protein (PMID 35477798)
- Morphine deficiency affects the reaction [Morphine deficiency affects the reaction [Morphine results in increased expression of ART3 protein]] (PMID 23056601)
- Morphine deficiency affects the reaction [Morphine results in increased expression of ART3 protein] (PMID 23056601)
- epigallocatechin gallate inhibits the reaction [Morphine results in increased expression of BAX protein] (PMID 32129083)
- Lithium inhibits the reaction [Morphine results in increased expression of BAX mRNA] (PMID 18976035)
- epigallocatechin gallate inhibits the reaction [Morphine results in decreased expression of BCL2 protein] (PMID 32129083)
- Lithium inhibits the reaction [Morphine results in decreased expression of BCL2 mRNA] (PMID 18976035)
- Morphine inhibits the reaction [CREB1 protein modified form binds to BDNF promoter] (PMID 25643298)
- Morphine inhibits the reaction [NR4A2 protein binds to BDNF promoter] (PMID 25643298)
- Morphine inhibits the reaction [RING1 protein alternative form binds to BDNF promoter] (PMID 25643298)
- Morphine promotes the reaction [CREB1 protein binds to BDNF promoter] (PMID 25643298)
- Morphine promotes the reaction [EZH2 protein binds to BDNF promoter] (PMID 25643298)
- Morphine promotes the reaction [ING2 protein binds to BDNF promoter] (PMID 25643298)
- Morphine promotes the reaction [KMT2A protein binds to BDNF promoter] (PMID 25643298)
- Morphine promotes the reaction [SIN3A protein binds to BDNF promoter] (PMID 25643298)
- Morphine promotes the reaction [SUZ12 protein binds to BDNF promoter] (PMID 25643298)
- PENK protein alternative form inhibits the reaction [Morphine results in increased expression of CALCA protein] (PMID 20568289)
- epigallocatechin gallate inhibits the reaction [Morphine results in increased cleavage of CASP3 protein] (PMID 32129083)
- Minocycline inhibits the reaction [Morphine results in increased activity of CASP3 protein] (PMID 20711699)
- Morphine deficiency affects the reaction [Morphine results in decreased expression of CNBP protein] (PMID 23056601)
- Morphine inhibits the reaction [TNF protein results in increased expression of CNR1 mRNA] (PMID 22258905)
- [Morphine results in increased expression of CNR1 mRNA] which results in increased susceptibility to Dronabinol (PMID 9351646)
- Morphine inhibits the reaction [CREB1 protein modified form binds to NR4A2 promoter] (PMID 25643298)
- Morphine promotes the reaction [CREB1 protein modified form binds to GRIA1 promoter] (PMID 25643298)
- Morphine promotes the reaction [CREB1 protein modified form binds to TH promoter] (PMID 25643298)
- [CP 154526 binds to and results in decreased activity of CRHR1 protein] inhibits the reaction [Morphine deficiency affects the abundance of Norepinephrine] (PMID 24398105)
- [CP 154526 binds to and results in decreased activity of CRHR1 protein] inhibits the reaction [Morphine deficiency results in increased phosphorylation of MAPK1 protein] (PMID 24398105)
- [CP 154526 binds to and results in decreased activity of CRHR1 protein] inhibits the reaction [Morphine deficiency results in increased phosphorylation of MAPK3 protein] (PMID 24398105)
- [CP 154526 binds to and results in decreased activity of CRHR1 protein] inhibits the reaction [Morphine deficiency results in increased phosphorylation of TH protein] (PMID 24398105)
- [CP 154526 binds to and results in decreased activity of CRHR1 protein] inhibits the reaction [Morphine deficiency results in increased secretion of POMC protein modified form] (PMID 24398105)
- [CP 154526 binds to and results in decreased activity of CRHR1 protein] which results in decreased susceptibility to Morphine deficiency (PMID 24398105)
- CX3CL1 protein affects the susceptibility to Morphine (PMID 15317861)
- Morphine deficiency affects the reaction [Morphine results in decreased expression of DCXR protein] (PMID 23056601)
- Morphine deficiency affects the reaction [Morphine deficiency affects the reaction [Morphine results in increased expression of DDAH2 protein]] (PMID 23056601)
- Morphine deficiency affects the reaction [Morphine results in increased expression of DDAH2 protein] (PMID 23056601)
- Morphine results in increased expression of [GRIN1 protein binds to GRIN2B protein binds to DLG4 protein] (PMID 22713680)
- Resveratrol inhibits the reaction [Morphine results in increased expression of [GRIN1 protein binds to GRIN2B protein binds to DLG4 protein]] (PMID 22713680)
- Morphine deficiency affects the reaction [Morphine results in decreased expression of DPYSL2 protein] (PMID 23056601)
- Morphine deficiency promotes the reaction [Morphine results in decreased expression of DPYSL3 protein] (PMID 23056601)
- DRD2 protein affects the susceptibility to Morphine (PMID 2571179)
- [lead acetate co-treated with Morphine] results in increased expression of DRD2 mRNA (PMID 23702354)
- [lead acetate co-treated with Morphine] results in increased expression of DRD2 protein (PMID 23702354)
- 2-(2-chloro-4-iodophenylamino)-N-cyclopropylmethoxy-3,4-difluorobenzamide inhibits the reaction [Morphine results in increased expression of EGR4 mRNA] (PMID 22454534)
- Morphine deficiency inhibits the reaction [Morphine results in decreased expression of EHD1 protein] (PMID 23056601)
- Morphine deficiency affects the reaction [Morphine results in increased expression of F2 protein] (PMID 23056601)
- Morphine deficiency affects the reaction [Morphine results in increased expression of FBLIM1 protein] (PMID 23056601)
- Morphine deficiency inhibits the reaction [Morphine deficiency inhibits the reaction [Morphine results in decreased expression of FHL2 protein]] (PMID 23056601)
- Morphine deficiency inhibits the reaction [Morphine results in decreased expression of FHL2 protein] (PMID 23056601)
- 1-(2-methylbenzoxazol-6-yl)-3-(1,5)naphthyridin-4-yl urea inhibits the reaction [[Morphine co-treated with Naloxone] results in increased expression of FOS protein] (PMID 22590628)
- 2-(2-amino-3-methoxyphenyl)-4H-1-benzopyran-4-one inhibits the reaction [Morphine results in increased expression of FOS protein] (PMID 22258905)
- bilobalide inhibits the reaction [Oxaliplatin promotes the reaction [Morphine results in increased expression of FOS protein]] (PMID 32319158)
- Genistein inhibits the reaction [Morphine results in increased expression of FOS protein] (PMID 22258905)
- Morphine affects the reaction [Formaldehyde results in increased expression of FOS protein] (PMID 20727678)
- [Morphine co-treated with Cocaine] affects the expression of FOS (PMID 10814832)
- [Morphine co-treated with Naloxone] results in increased expression of FOS protein (PMID 22590628, 25308750)
- [Morphine co-treated with N-Methyl-3,4-methylenedioxyamphetamine] affects the expression of FOS (PMID 10814832)
- N-(5-(3-dimethylaminobenzamido)-2-methylphenyl)-4-hydroxybenzamide inhibits the reaction [Morphine results in increased expression of FOS protein] (PMID 22258905)
- [Naloxone co-treated with Morphine] results in increased expression of FOS protein (PMID 16935424)
- Oxaliplatin promotes the reaction [Morphine results in increased expression of FOS protein] (PMID 32319158)
- [SCH772984 co-treated with bilobalide] inhibits the reaction [Oxaliplatin promotes the reaction [Morphine results in increased expression of FOS protein]] (PMID 32319158)
- SCH772984 inhibits the reaction [Oxaliplatin promotes the reaction [Morphine results in increased expression of FOS protein]] (PMID 32319158)
- U 0126 inhibits the reaction [Morphine results in increased expression of FOS protein] (PMID 22258905)
- Agmatine inhibits the reaction [Morphine results in increased expression of FOSB protein] (PMID 15899480)
- [lead acetate co-treated with Morphine] results in increased expression of GFAP mRNA (PMID 26478469)
- Agmatine inhibits the reaction [Morphine results in increased expression of GRIN1 protein] (PMID 20950603)
- Resveratrol inhibits the reaction [Morphine results in increased expression of GRIN1 protein] (PMID 22713680)
- Resveratrol inhibits the reaction [Morphine results in increased expression of GRIN2B protein] (PMID 22713680)
- Naloxone inhibits the reaction [Morphine results in increased expression of HSPA1A mRNA] (PMID 15497504)
- 4-(2'-methoxyphenyl)-1-(2'-(N-(2''-pyridinyl)-4-iodobenzamido)ethyl)piperazine inhibits the reaction [[8-Hydroxy-2-(di-n-propylamino)tetralin binds to and results in increased activity of HTR1A protein] which results in decreased susceptibility to Morphine] (PMID 10640309)
- [8-Hydroxy-2-(di-n-propylamino)tetralin binds to and results in increased activity of HTR1A protein] which results in decreased susceptibility to Morphine (PMID 10640309)
- Naloxone inhibits the reaction [Morphine results in decreased expression of ICAM1 protein alternative form] (PMID 10070497)
- phosphoramidon inhibits the reaction [Morphine results in decreased expression of ICAM1 protein alternative form] (PMID 10070497)
- Morphine deficiency affects the reaction [Morphine results in decreased expression of IDH3B protein] (PMID 23056601)
- Anti-Inflammatory Agents, Non-Steroidal inhibits the reaction [Morphine results in increased expression of IL1B mRNA] (PMID 21081778)
- Anti-Inflammatory Agents, Non-Steroidal inhibits the reaction [Morphine results in increased expression of IL1B protein] (PMID 21081778)
- Resveratrol inhibits the reaction [Morphine results in increased expression of IL1B mRNA] (PMID 22713680)
- Anti-Inflammatory Agents, Non-Steroidal inhibits the reaction [Morphine results in increased expression of IL6 mRNA] (PMID 21081778)
- Anti-Inflammatory Agents, Non-Steroidal inhibits the reaction [Morphine results in increased expression of IL6 protein] (PMID 21081778)
- Resveratrol inhibits the reaction [Morphine results in increased expression of IL6 mRNA] (PMID 22713680)
- Morphine deficiency inhibits the reaction [Morphine results in decreased expression of KRT10 protein] (PMID 23056601)
- Morphine deficiency affects the reaction [Morphine results in decreased expression of KRT2 protein] (PMID 23056601)
- Morphine deficiency inhibits the reaction [Morphine deficiency promotes the reaction [Morphine results in increased expression of KRT33A protein]] (PMID 23056601)
- Morphine deficiency promotes the reaction [Morphine results in increased expression of KRT33A protein] (PMID 23056601)
- Morphine deficiency affects the reaction [Morphine deficiency affects the reaction [Morphine results in decreased expression of KRT8 protein]] (PMID 23056601)
- Morphine deficiency affects the reaction [Morphine results in decreased expression of KRT8 protein] (PMID 23056601)
- bilobalide inhibits the reaction [Oxaliplatin promotes the reaction [Morphine results in increased phosphorylation of MAPK1 protein]] (PMID 32319158)
- Oxaliplatin promotes the reaction [Morphine results in increased phosphorylation of MAPK1 protein] (PMID 32319158)
- bilobalide inhibits the reaction [Oxaliplatin promotes the reaction [Morphine results in increased phosphorylation of MAPK3 protein]] (PMID 32319158)
- Oxaliplatin promotes the reaction [Morphine results in increased phosphorylation of MAPK3 protein] (PMID 32319158)
- Naloxone inhibits the reaction [Morphine results in increased activity of MME protein] (PMID 10070497)
- phosphoramidon inhibits the reaction [Morphine results in increased activity of MME protein] (PMID 10070497)
- NFKBIA protein affects the susceptibility to Morphine (PMID 22258905)
- PENK protein alternative form inhibits the reaction [Morphine results in increased expression of NOS1 protein] (PMID 20568289)
- [Mifepristone binds to and results in decreased activity of NR3C1 protein] which results in decreased susceptibility to Morphine (PMID 15014116)
- [beta-funaltrexamine binds to and results in decreased activity of OPRM1 protein] inhibits the reaction [Morphine results in increased abundance of 3,4-Dihydroxyphenylacetic Acid] (PMID 8884884)
- [beta-funaltrexamine binds to and results in decreased activity of OPRM1 protein] inhibits the reaction [Morphine results in increased abundance of Homovanillic Acid] (PMID 8884884)
- [beta-funaltrexamine binds to and results in decreased activity of OPRM1 protein] which results in decreased susceptibility to Morphine (PMID 8884884)
- Morphine affects the reaction [Enkephalin, Ala(2)-MePhe(4)-Gly(5)- binds to OPRM1 protein] (PMID 19800397)
- Morphine binds to and affects the activity of OPRM1 protein (PMID 19800397)
- Morphine binds to and results in increased activity of OPRM1 protein (PMID 35477798)
- [naloxonazine binds to and results in decreased activity of OPRM1 protein] which affects the susceptibility to Morphine (PMID 9264103)
- [naloxonazine binds to and results in decreased activity of OPRM1 protein] which results in decreased susceptibility to Morphine (PMID 8884884)
- Morphine deficiency affects the reaction [Morphine results in increased expression of PDHB protein] (PMID 23056601)
- Morphine inhibits the reaction [Formaldehyde results in increased expression of PENK mRNA] (PMID 7978486)
- PENK protein alternative form inhibits the reaction [Morphine results in increased expression of PRKCG protein] (PMID 20568289)
- Morphine deficiency affects the reaction [Morphine results in increased expression of PERM1 protein] (PMID 23056601)
- Morphine deficiency inhibits the reaction [Morphine results in increased expression of PLCD1 protein] (PMID 23056601)
- Capsaicin inhibits the reaction [[Clonidine co-treated with Naloxone co-treated with Morphine] results in increased secretion of POMC protein] (PMID 2846107)
- Capsaicin inhibits the reaction [[Morphine co-treated with Naloxone] results in increased secretion of POMC protein] (PMID 2846107)
- [Clonidine co-treated with Naloxone co-treated with Morphine] results in increased secretion of POMC protein (PMID 2846107)
- [Morphine co-treated with Naloxone] results in increased secretion of POMC protein (PMID 2846107)
- Morphine inhibits the reaction [Formaldehyde results in increased expression of PRKG1 protein] (PMID 12620371)
- Morphine deficiency inhibits the reaction [Morphine results in decreased expression of PSMD2 protein] (PMID 23056601)
- Minocycline inhibits the reaction [Morphine results in increased expression of PTGS1 mRNA] (PMID 18706994)
